Pathway figure: Dynamic Changes of BVRA Protein Levels Occur in Response to Insulin: A Pilot Study in Humans
Paper: Dynamic Changes of BVRA Protein Levels Occur in Response to Insulin: A Pilot Study in Humans. Flavia Agata Cimini, et al. Int J Mol Sci. 2023 Apr;24(8):7282. PMC10138944, F5
Text mining of the figure suggests these Homo sapiens genes: BLVRA, IRS1, EPHB2, MAPK1, MAPK3, PDK1, PDPK1, SLC2A4

Caption: Proposed mechanism through which insulin promotes BVRA protein levels changes depending on the regulatory role for BVRA within the insulin signaling pathway. Upstream in the pathway (red oval): Under physiological conditions, the insulin receptor (IR) activation promotes the phosphorylation of its direct substrate (IRS1) on specific tyrosine (Y) residues. In parallel, IR phosphorylates BVRA on specific Y residues and activates BVRA to function as S/T/Y kinase. Then, as part of a regulatory loop, BVRA phosphorylates IRS1 on inhibitory serine (S) residues (e.g., S307) to avoid IRS1 aberrant activation in response to IR. In subjects with reduced insulin sensitivity, a greater decrease in BVRA protein levels can be observed in response to insulin to favor IRS1 activation. Downstream in the pathway (blue oval): Once activated, IRS1 works as a scaffold protein, driving the activation of the two main arms of the insulin signaling: (1) the Ras/Raf/MAPK pathway (ERK1/2) mainly involved in gene transcription and (2) the PI3K/Akt axis that is critical for glucose uptake as well as for protein and lipid metabolism. Within both axes, BVRA works as a kinase or as a scaffold protein facilitating (1) the ERK1/2 phosphorylation and the subsequent translocation in the nucleus; (2) the PDK1-mediated activation of AKT; and (3) the PDK1-mediated activation of the atypical PKCζ; both these latter events are needed for GLUT4 translocation to the plasma membrane to increase glucose uptake. See text for more details. In subjects with reduced insulin sensitivity, a greater increase in BVRA protein levels can be observed in response to insulin to favor the activation of MAPK and AKT axes. Green arrows refer to BVRA protein levels; blue arrows refer to the molecular events regulated by BVRA.
